Compound: D-Mycinose
KEGG compound C11913
Also called: 6-Deoxy-2,3-di-O-methyl-D-allo-hexose

Properties:
* Formula: C8H16O5
* Exact mass: 192.0998
* Mol weight: 192.21

Cross-references:
* PubChem: 14075
* ChEBI: 29568
* J-GLOBAL: J2.777.759G
